Organism: Homo sapiens

Regulation collected from pathway and interaction resources:
- AR (Androgen receptor) regulates transcription of [this gene product] [HTRIdb; PMID 20610535]
- Binding partners, no direction known: OTX1 [HuRI, IntAct; PMID 27107012, 32296183]; PRKAB2 [HuRI, IntAct; PMID 27107012, 32296183]; TNS2 [HuRI, IntAct; PMID 27107012, 32296183]

Intercellular roles and location: intracellular

Target: KRTAP1-3
Identifier: Q8IUG1
Protein name: Keratin-associated protein 1-3